Caption: Proposed pathway for astaxanthin synthesis in green microalgae. Asterisks denote enzymes which have been targeted for metabolic engineering, as shown in Table . PSY, phytoene synthase; PDS, phytoene desaturase; ZDS, ζ-carotene desaturase; LYC-B, lycopene β-cyclase; BKT, β -carotene ketolase; CrtR-b, β-carotene hydroxylase. Modified from (; ). Synthesis of β -carotene occurs in the chloroplast, while there is evidence that the subsequent steps could also take place in the cytoplasm (; ).
Paper: In Metabolic Engineering of Eukaryotic Microalgae: Potential and Challenges Come with Great Diversity. Javier A. Gimpel, et al. Front Microbiol. 2015;6:1376. PMC4678203, F3
Pathway figure: Proposed pathway for astaxanthin synthesis in green microalgae
